MNXR123485: 3-oxo-C86-cis-keto-mycolate-reductase

Reaction: a C86-cis-keto-mycolate-[pks13] (MNXM10860) + Acceptor (MNXM8975) = a reduced two electron carrier (MNXM36) + a 3-oxo-C86-cis-keto-mycolate-[pks13] (MNXM725954)
Not balanced or not checked.
Compounds:
- a C86-cis-keto-mycolate-[pks13] (MNXM10860; metacycM:C86-cis-keto-mycolate-pks13), C86H167O3*, charge 0, SMILES [*]C(=O)C(CCCCCCCCCCCCCCCCCCCCCCCCCC)[C@H](O)CCCCCCCCCCCCCCCCCC1CC1CCCCCCCCCCCCCCCCC(=O)C(C)CCCCCCCCCCCCCCCCCC
- Acceptor (MNXM8975; keggC:C00028)
- a reduced two electron carrier (MNXM36; metacycM:Donor-H2), H4*, charge 0, SMILES [H][*]([H])([H])[H]
- a 3-oxo-C86-cis-keto-mycolate-[pks13] (MNXM725954; metacycM:3-oxo-C86-cis-keto-mycolate-pks13), C86H165O3*, charge 0, SMILES [*]C(=O)C(CCCCCCCCCCCCCCCCCCCCCCCCCC)C(=O)CCCCCCCCCCCCCCCCCC1CC1CCCCCCCCCCCCCCCCC(=O)C(C)CCCCCCCCCCCCCCCCCC
EC numbers: 1.1

The same reaction in each source database:
- MetaCyc RXN1G-1529 (3-oxo-C86-cis-keto-mycolate-reductase): a C86-cis-keto-mycolate-[pks13] + an oxidized electron carrier <= a 3-oxo-C86-cis-keto-mycolate-[pks13] + a reduced two electron carrier
